A biochemical reaction

[Equation]
2-Fluorobenzoate + NADH + H+ + Oxygen <=> 2-Fluorocyclohexadiene-cis,cis-1,2-diol-1-carboxylate + NAD+

[Compounds]
* NAD+ (C00003, C21H28N7O14P2)
* NADH (C00004, C21H29N7O14P2)
* Oxygen (C00007, O2)
* H+ (C00080, H)
* 2-Fluorobenzoate (C02359, C7H5FO2)
* 2-Fluorocyclohexadiene-cis,cis-1,2-diol-1-carboxylate (C16482, C7H7FO4)

[Substrate-product pairs]
* NAD+ / NADH (RC00001)
* 2-Fluorobenzoate / 2-Fluorocyclohexadiene-cis,cis-1,2-diol-1-carboxylate (RC01910)

[Pathways]
* Fluorobenzoate degradation (map00364)
* Metabolic pathways (map01100)
* Microbial metabolism in diverse environments (map01120)

Name of this reaction: 2-fluorobenzoate,NADH:oxygen oxidoreductase (1,2-hydroxylating)
KEGG reaction R08100

[Enzymes]
* benzoate 1,2-dioxygenase (EC 1.14.12.10)

[Orthologs]
* benzoate/toluate 1,2-dioxygenase subunit alpha (benA-xylX, K05549)
* benzoate/toluate 1,2-dioxygenase subunit beta (benB-xylY, K05550)
* benzoate/toluate 1,2-dioxygenase reductase component (benC-xylZ, K05784)
